Pathway figure: Mechanisms by which traditional Chinese medicine regulates AQP2 in water metabolism disorders
Paper: Regulation of aquaporin-2 using traditional Chinese medicine in water balance disorders: a literature review. Yifan Chang, et al. Front Cardiovasc Med. 2025;12(NA). PMC12500708, F1

Caption: Mechanisms by which traditional Chinese medicine regulates AQP2 in water metabolism disorders. AQP2-mediated regulation of renal water balance is intimately linked to the development and progression of heart failure. Angiotensin II (Ang II) engages AT1 receptors to trigger the ENaC/NHE3 pathway, leading to VP release and increased aldosterone production. These hormonal signals synergistically elevate AQP2 expression in renal collecting duct cells, resulting in fluid retention and hyponatremia that worsen heart failure symptoms. In contrast, the serine protease Corin converts pro-ANP into its active form, ANP, which suppresses AQP2 expression, and ultimately improving the clinical manifestations of heart failure
